# Acsm1, acyl-CoA synthetase medium-chain family member 1 (Mus musculus)

Lipid-related gene in the LIPID MAPS Proteome Database (LMP000876). Gene ID 117147. UniProt Q91VA0.

Synonyms: Acas3; Bucs1; Macs
Map Location: 7 7 F3
EC Number: 6.2.1.2
Catalytic Activity: ATP + a carboxylate + CoA = AMP + diphosphate + an acyl-CoA.
Catalytic Activity: GTP + lipoate = diphosphate + lipoyl-GMP.
Cofactor: Name=Mg(2+); Xref=ChEBI:CHEBI:18420; Evidence={ECO:0000250};
Function: Functions as GTP-dependent lipoate-activating enzyme that generates the substrate for lipoyltransferase (By similarity). Has medium-chain fatty acid:CoA ligase activity with broad substrate specificity (in vitro). Acts on acids from C(4) to C(11) and on the corresponding 3-hydroxy- and 2,3- or 3,4- unsaturated acids (in vitro). {ECO:0000250, ECO:0000269 PubMed:11470804}.
Similarity: Belongs to the ATP-dependent AMP-binding enzyme family. {ECO:0000305}.
Subcellular Location: Mitochondrion matrix {ECO:0000269 PubMed:11470804}.
Subunit: Monomer. {ECO:0000250}.
Tissue Specificity: Highly expressed in liver and kidney. {ECO:0000269 PubMed:11470804}.
KEGG pathways: Butanoate metabolism; Metabolic pathways
BioCyc pathways: fatty acid beta-oxidation I
Reactome pathways: Conjugation of benzoate with glycine
GO function: acyl-CoA ligase activity (ISS); ATP binding (IEA); butyrate-CoA ligase activity (ISS); fatty acid ligase activity (IDA); GTP binding (IEA); metal ion binding (IEA)
GO process: fatty acid biosynthetic process (IDA)
GO component: blood microparticle (IEA); extracellular vesicular exosome (IEA); mitochondrial matrix (ISS); mitochondrion (IDA)
Domains: AMP-binding enzyme C-terminal domain; AMP-binding, conserved site; AMP-dependent synthetase/ligase